One subsystem of hanpo-GEM, a genome-scale metabolic model of Ogataea polymorpha: 22 reactions and 23 genes.

- glutathione disulfide + H+ + NADPH => 2 glutathione + NADP(+) in the mitochondrion. glutathione oxidoreductase (EC 1.8.1.7), encoded by OLD_sce_YPL059W and Hanpo2_15533. PMID 14672937.
- isocitrate + NADP(+) => 2-oxoglutarate + CO2 + NADPH in the mitochondrion. isocitrate dehydrogenase (EC 1.1.1.42), encoded by Hanpo2_16487 or Hanpo2_75230. PMID 1989987, 8099357.
- isocitrate + NADP(+) => 2-oxoglutarate + CO2 + NADPH in the peroxisome. isocitrate dehydrogenase (NADP+), peroxisomal (EC 1.1.1.42), encoded by Hanpo2_16487 or Hanpo2_75230. PMID 9175438.
- H+ + ornithine => CO2 + putrescine in the cytoplasm. ornithine decarboxylase (EC 4.1.1.17), encoded by Hanpo2_15772.
- putrescine + S-adenosylmethioninamine => 5'-S-methyl-5'-thioadenosine + H+ + spermidine in the cytoplasm. spermidine synthase (EC 2.5.1.16), encoded by Hanpo2_102122 or Hanpo2_9342.
- S-adenosylmethioninamine + spermidine => 5'-S-methyl-5'-thioadenosine + H+ + spermine in the cytoplasm. spermine synthase (EC 2.5.1.22), encoded by Hanpo2_102122 or Hanpo2_9342.
- ADP + TRX1 => dADP + H2O + TRX1 disulphide in the cytoplasm. ribonucleotide reductase (EC 1.17.4.1), encoded by Hanpo2_16176 or Hanpo2_16630 or Hanpo2_75480.
- ADP + TRX1 => dADP + H2O + TRX1 disulphide in the nucleus. ribonucleotide reductase (EC 1.17.4.1), encoded by Hanpo2_16176 or Hanpo2_16630 or Hanpo2_75480.
- CDP + TRX1 => dCDP + H2O + TRX1 disulphide in the cytoplasm. ribonucleotide reductase (EC 1.17.4.1), encoded by Hanpo2_16176 or Hanpo2_16630 or Hanpo2_75480.
- CDP + TRX1 => dCDP + H2O + TRX1 disulphide in the nucleus. ribonucleotide reductase (EC 1.17.4.1), encoded by Hanpo2_16176 or Hanpo2_16630 or Hanpo2_75480.
- GDP + TRX1 => dGDP + H2O + TRX1 disulphide in the cytoplasm. ribonucleotide reductase (EC 1.17.4.1), encoded by Hanpo2_16176 or Hanpo2_16630 or Hanpo2_75480.
- GDP + TRX1 => dGDP + H2O + TRX1 disulphide in the nucleus. ribonucleotide reductase (EC 1.17.4.1), encoded by Hanpo2_16176 or Hanpo2_16630 or Hanpo2_75480.
- H+ + NADPH + TRX1 disulphide => NADP(+) + TRX1 in the mitochondrion. thioredoxin reductase (NADPH) (EC 1.8.1.7, 1.8.1.9), encoded by (OLD_sce_YCR083W and Hanpo2_9853) or (OLD_sce_YCR083W and Hanpo2_15533). PMID 15701801.
- glutathione + L-alanine => L-cysteinylglycine + L-gamma-glutamyl-L-alanine in the cytoplasm. g-glutamyltransferase (EC 2.3.2.2, 3.4.19.13), encoded by Hanpo2_16837.
- glutathione + H2O <=> L-cysteinylglycine + L-glutamate in the cytoplasm. glutathione gamma-glutamylaminopeptidase (EC 3.4.19.13), encoded by Hanpo2_98449.
- ATP + L-cysteine + L-glutamate => ADP + H+ + L-gamma-glutamyl-L-cysteine + phosphate in the cytoplasm. gamma-glutamylcysteine synthetase (EC 6.3.2.2), encoded by Hanpo2_78012.
- ATP + L-gamma-glutamyl-L-cysteine + L-glycine => ADP + glutathione + H+ + phosphate in the cytoplasm. glutathione synthetase (EC 6.3.2.3), encoded by Hanpo2_16697.
- 2 glutathione + hydrogen peroxide <=> glutathione disulfide + 2 H2O in the cytoplasm. glutathione peridoxase (EC 1.11.1.15, 1.11.1.9), encoded by Hanpo2_17131 or Hanpo2_82283.
- glutathione disulfide + H+ + NADPH => 2 glutathione + NADP(+) in the cytoplasm. glutathione oxidoreductase (EC 1.8.1.7), encoded by (OLD_sce_YCL035C and Hanpo2_15533) or (Hanpo2_87278 and Hanpo2_15533) or (OLD_sce_YDR513W and Hanpo2_15533) or (Hanpo2_87278 and Hanpo2_15533).
- D-glucose 6-phosphate + NADP(+) => 6-O-phosphono-D-glucono-1,5-lactone + H+ + NADPH in the cytoplasm. glucose 6-phosphate dehydrogenase (EC 1.1.1.49), encoded by Hanpo2_16324. PMID 2269430.
- isocitrate + NADP(+) <=> 2-oxoglutarate + CO2 + NADPH in the cytoplasm. isocitrate dehydrogenase (NADP) (EC 1.1.1.42), encoded by Hanpo2_16487 or Hanpo2_75230. PMID 9175438.
- 6-phospho-D-gluconate + NADP(+) => CO2 + D-ribulose 5-phosphate + NADPH in the cytoplasm. phosphogluconate dehydrogenase (EC 1.1.1.44), encoded by Hanpo2_17455. PMID 24626.

Genes: Hanpo2_16837, Hanpo2_78012, Hanpo2_16324, OLD_sce_YCL035C, Hanpo2_15533, Hanpo2_87278, OLD_sce_YDR513W, OLD_sce_YPL059W, Hanpo2_17131, Hanpo2_82283, Hanpo2_16697, Hanpo2_16487, Hanpo2_75230, Hanpo2_15772, Hanpo2_17455, Hanpo2_16176, Hanpo2_16630, Hanpo2_75480, Hanpo2_102122, Hanpo2_9342, OLD_sce_YCR083W, Hanpo2_9853, Hanpo2_98449

Subsystem: Glutathione metabolism